Text mining of the figure suggests these Homo sapiens genes: KRAS, HRAS, NRAS, MAP2K7, MAP2K1, MAP2K2, EPHB2, MAPK1, MAPK3, EIF2AK3, MYLK, MYLK2, MYLK3

Caption: Proposed cellular signalling pathway mediating the non-genomic actions of DHT in adult mammalian skeletal muscle fibres Schematic diagram illustrating the molecular mechanism that we suggest underlies the effects of DHT in adult mammalian skeletal muscle fibre bundles. Our hypothesis is that DHT activates the epidermal growth factor receptor (EGFR), either directly or indirectly, and this leads to an increase in the phosphorylation of ERK1/2. The activated ERK1/2 then phosphorylates MLCK which in turn phosphorylates the 20 kDa RMLCs and this increases force production in fast twitch fibres but decreases it in slow twitch fibres.
Paper: Dihydrotestosterone activates the MAPK pathway and modulates maximum isometric force through the EGF receptor in isolated intact mouse skeletal muscle fibres. M M Hamdi, et al. J Physiol. 2010 Feb 1;588(Pt 3):511-525. PMC2825614, F10
Pathway figure: Dihydrotestosterone activates the MAPK pathway and modulates maximum isometric force through the EGF receptor in isolated intact mouse skeletal muscle fibres
